# DNA-directed RNA polymerase II complex
Organism: Saccharomyces cerevisiae S288C
Source: CYC2008 curated catalogue

Subunits:
- RPB10
- RPB11
- RPB2
- RPB3
- RPB4
- RPB5
- RPB7
- RPB8
- RPB9
- RPC10
- RPO21
- RPO26

Method: Co-crystal Structure
References: PMID 2070414